# 1,8-Dihydroxypyrene <=> Pyrene-1,8-dione
KEGG reaction R09176

Equation:
1,8-Dihydroxypyrene <=> Pyrene-1,8-dione

Compounds:
* Pyrene-1,8-dione (C18258, C16H8O2)
* 1,8-Dihydroxypyrene (C18264, C16H10O2)

Substrate-product pairs:
* Pyrene-1,8-dione / 1,8-Dihydroxypyrene (RC01717)

Pathways:
* Polycyclic aromatic hydrocarbon degradation (map00624)
* Microbial metabolism in diverse environments (map01120)

Comment:
* non-enzymatic
